Possible Homo sapiens genes, matched automatically to the figure's text: TNF, IL6, IL10

Caption: Potential mechanisms of GLP-1RAs regarding the OSA and clinical outcomes. GLP-1R activation exerts therapeutic effects through integrated pathways: 1) enhanced central respiratory drive and neuromuscular control; 2) weight loss via central appetite suppression and delayed gastric emptying; 3) systemic anti-inflammatory effects via cytokine modulation and Nrf2/HO-1 signaling; and 4) alleviation of cognitive impairment from chronic intermittent hypoxia (CIH). These actions collectively stabilize breathing, maintain airway patency, and reduce apnea severity. Orange arrow: positive regulation. Created with biorender.com
Paper: GLP-1RAs: antidiabetic drug crossover—new hope for chronic inflammatory airway diseases. Yinan Chen, et al. Respir Res. 2026 Feb 16;27(NA). PMC13014972, F2
Pathway figure: Mechanisms of GLP-1RAs regarding the OSA and clinical outcomes
